Organism: Bacillus subtilis 168
Source: SubtiWiki

Genes in order:
1. ytlP (BSU_29960): putative 2´-CPDase
2. ytlQ (BSU_29950): unknown
3. ytlR (BSU_29940): unknown
4. amyX (BSU_29930): pullulanase

Sigma factor: sigD

Operon: ytlP->amyX operon
